prothioconazole
organism not stated, Comparative Toxicogenomics Database, MeSH C550005

Effects on cell and tissue processes:
- prothioconazole results in decreased positive regulation of ergosterol biosynthetic process (PMID 27715053)
